Reaction: pyruvate + Asparatate Semialdehyde = (S)-2,3-dihydrodipicolinate + 2 H2O
Not balanced or not checked.

The same reaction in each source database:
- ModelSEED: Pyruvate + Asparatate Semialdehyde = 2 H2O + Dihydrodipicolinate

Names: Dihydrodipicolinate Synthetase; JM_Cre_363
EC numbers: 4.2.1.52 (Transferred entry: 4.3.3.7)
Source identifiers: ModelSEED rxn33984
MetaNetX MNXR180477
